craniofacial development enabled by eya3 (D. rerio)
Organism: Danio rerio
Type: Gene Ontology causal activity model
Gene products: eya3, tlx1

Activities:
1. activity of eya3 [PMID 33475861]
   is causally upstream of or within eye development [PMID 33475861]
2. activity of eya3 [PMID 33475861]
   is causally upstream of or within cranial skeletal system development [PMID 33475861]
3. activity of tlx1 [PMID 34262881]
   is causally upstream of or within regulation of immune response [PMID 34262881]